Pathway figure: Schematic representation of NFKB p65 activation and potential inhibitors along the signaling pathway.Notes: The inset shows phosphorylation and acetylation sites of p65 as sites of kinase inhibitors and HDACs
Paper: Mechanisms of NF-κB p65 and strategies for therapeutic manipulation. Sivagami Giridharan, et al. J Inflamm Res. 2018;11:407-419. PMC6217131, F2
Text mining of the figure suggests these Homo sapiens genes: CHUK, IKBKB, IKBKG, IKBKE, TBK1, RELA, SYT1, GORASP1, WNK1, CD40, ARHGEF7, ASCC1, H3P40, REL, ADAT2, PHGDH, TSC22D3, GCGR, KAT2B, EP300

Caption: Schematic representation of NF-κB p65 activation and potential inhibitors along the signaling pathway.Notes: The inset shows phosphorylation and acetylation sites of p65 as sites of kinase inhibitors and HDACs. Representative inhibitory strategies along the pathway are shown.Abbreviations: NBD, NeMO binding peptide; GC, glucocorticoid; GILZ, glucocorticoid-induced leucine zipper; GR, glucocorticoid receptor; HDAC, histone deacytelases; NLS, nuclear localization signal; ODN, oligodeoxynucleotide; PCAF, p300/CBP-associated factor; TAD, transactivation domain.
